Organism: Homo sapiens
Source: CORUM
Cell line: VSMCs (vascular smooth muscle cells), HeLa cells
Purification: coimmunoprecipitation
Reference: PMID 25775528

Subunits (2):
- ADRA1A (adrenoceptor alpha 1A): Alpha-1A adrenergic receptor
- CXCR4 (C-X-C motif chemokine receptor 4): C-X-C chemokine receptor type 4

Complex: ADRA1A-CXCR4 complex
Synonyms: Alpha-1-adrenergic receptor-CXCR4 complex
Functions: G protein-coupled receptor signaling pathway; regulation of blood pressure; chemokine-mediated signaling pathway; adrenergic receptor signaling pathway
Disease: Compounds targeting the alpha-1A/B-adrenergic receptor-CXCR4 heteromeric complexes could provide an alternative pharmacological approach to modulating blood pressure.
Drugs: Disruption of alpha-1A/B-adrenergic receptor-CXCR4 heteromeric complexes inhibits alpha1-AR–mediated functions in vascular smooth muscle cells and treatment with CXCR4 agonists enhances the potency of the alpha-1-AR agonist phenylephrine to increase blood pressure (PMID: 25775528). Phenylephrine significantly increased BRETmax of CXCR4:ADARA1A heteromers (PMID: 32085899).
